Data on one enzyme class from the literature (BRENDA)
Reaction: L-lysine + NAD+ + H2O = (S)-2-amino-6-oxohexanoate + NADH + H+ + NH3
Natural substrates and products in Geobacillus stearothermophilus: L-lysine + NAD+ + H2O -> 2-aminoadipate-6-semialdehyde + NADH + H+ + NH3 (product: cyclizes nonenzymatically to DELTA1-piperidine-6-carboxylate) [Heydari 2004]
Substrates and products in Geobacillus stearothermophilus: L-lysine + NADP+ -> 2-aminoadipate-6-semialdehyde + NADPH (22% of activity with NAD+; product: cyclizes nonenzymatically to DELTA1-piperidine-6-carboxylate) [Heydari 2004]; S-(beta-aminoethyl)-L-cysteine + NAD+ -> ? (11% of activity with L-lysine) [Heydari 2004]; 1-phenylbutan-1-one + NADH + H+ + NH3 -> (1R)-1-phenylbutan-1-amine + NAD+ + H2O (mutant F173A, 10 mM, 87% conversion, product in R-configuration, 99.8% ee) [Tseliou 2019]; 1-phenylethan-1-one + NADH + H+ + NH3 -> (1R)-1-phenylethan-1-amine + NAD+ + H2O (mutant F173A, 10 mM, 99% conversion, product in R-configuration, 99.9% ee) [Tseliou 2019]; 1-phenylpentan-1-one + NADH + H+ + NH3 -> 1-phenylpentan-1-amine + NAD+ + H2O (mutant F173A, 10 mM, 36% conversion) [Tseliou 2019]; 1-phenylpropan-1-one + NADH + H+ + NH3 -> (1R)-1-phenylpropan-1-amine + NAD+ + H2O (mutant F173A, 10 mM, 98% conversion, product in R-configuration, 99.9% ee) [Tseliou 2019]; 2,3-dihydro-4H-1-benzopyran-4-one + NADH + H+ + NH3 -> (4R)-3,4-dihydro-2H-1-benzopyran-4-amine + NAD+ + H2O (mutant F173A, 10 mM, 82% conversion, product in R-configuration, 99.4% ee) [Tseliou 2019]; 3,4-dihydronaphthalen-1(2H)-one + NADH + H+ + NH3 -> (1R)-1,2,3,4-tetrahydronaphthalen-1-amine + NAD+ + H2O (mutant F173A, 10 mM, 79% conversion, product in R-configuration, 99% ee) [Tseliou 2019]; 4-methylpentan-2-one + NADH + H+ + NH3 -> (2R)-4-methylpentan-2-amine + NAD+ + H2O (mutant F173A, 10 mM, 76% conversion, product in R-configuration, 97% ee) [Tseliou 2019]; 6-oxoheptanoic acid + NADH + H+ + NH3 -> (6S)-6-aminoheptanoic acid + NAD+ + H2O (mutant F173A, 10 mM, 99% conversion, product in S-configuration, 99% ee) [Tseliou 2019]; 6-oxohexanoic acid + NADH + H+ + NH3 -> L-lysine + NAD+ + H2O (mutant F173A, 10 mM, 99% conversion) [Tseliou 2019]; cyclohexanone + NADH + H+ + NH3 -> cyclohexanamine + NAD+ + H2O (mutant F173A, 10 mM, 86% conversion) [Tseliou 2019]; hexan-2-one + NADH + H+ + NH3 -> (2R)-hexan-2-amine + NAD+ + H2O (mutant F173A, 10 mM, 87% conversion, product in R-configuration, 99% ee) [Tseliou 2019]; the alpha-carboxyl group is crucial for productive substrate binding and amination. No substrates: hexanal, heptanal, 2-heptanone, 2-octanone, acetophenone and alpha-chromanone [Tseliou 2019]; pentan-2-one + NADH + H+ + NH3 -> (2R)-pentan-2-amine + NAD+ + H2O (mutant F173A, 10 mM, 86% conversion, product in R-configuration, 89% ee) [Tseliou 2019]
Cofactors in Geobacillus stearothermophilus: NAD+ [Heydari 2004]
Inhibitors (-) in Geobacillus stearothermophilus: HgCl2 (1 mM, 85% inhibition) [Heydari 2004]; p-chloromercuribenzoate (1 mM, 33% inhibition) [Heydari 2004]; Pb(acetate)2 (1 mM, 37% inhibition) [Heydari 2004]
KM in Geobacillus stearothermophilus: 0.088 mM for NAD+ (50°C, pH 10.0) [Heydari 2004]; 0.48 mM for NADP+ (50°C, pH 10.0) [Heydari 2004]; 0.73 mM for L-lysine (50°C, pH 10.0) [Heydari 2004]
Specific activity in Geobacillus stearothermophilus: 6.2 µmol/min/mg (native LysDH) [Heydari 2004]; 7.8 µmol/min/mg (recombinant LysDH) [Heydari 2004]
Variants in Geobacillus stearothermophilus: F173A (mutation creates an additional large hydrophobic binding pocket in the active site, which favours the binding of aromatic substrates) [Tseliou 2019]; F173G (very low level of activity towards the tested substrates) [Tseliou 2019]; R242M (residue R242 appears to be involved in the binding of the alpha-carboxylic group of L-lysine and is located at the entrance of the active site) [Tseliou 2019]; R242M/F173A (mutant converts substrates 1-phenylethan-1-one (6%) and 1-phenylpropan-1-one (19%, ee > 99% R)) [Tseliou 2019]; R242M/F173V (mutant converts substrates 1-phenylethan-1-one, 1-phenylpropan-1-one 1-phenylbutan-1-one and 2,3-dihydro-4H-1-benzopyran-4-one (38%, 41%, 8%, 15% conversions, ee > 99% R)) [Tseliou 2019]; V130A/F173A (mutant exhibits a significant level of activity towards 1-phenylethan-1-one (74% conversion) and 1-phenylpropan-1-one (65% conversion), and all amine products are obtained in enantiomerically pure form (ee > 99% R)) [Tseliou 2019]; V130A/F173V (inactive) [Tseliou 2019]; V130G/F173A (mutant is stereospecific (ee > 99% R) for the amination of 1-phenylpropan-1-one (78% conversion) and other ketones) [Tseliou 2019]; V130G/F173V (inactive) [Tseliou 2019]; V172A/F173A (dramatic reduction of catalytic activity) [Tseliou 2019]; V172A/F173G (very low level of activity towards the tested substrates) [Tseliou 2019]; V172G/F173A (dramatic reduction of catalytic activity) [Tseliou 2019]; V172G/F173G (very low level of activity towards the tested substrates) [Tseliou 2019]
Subunits in Geobacillus stearothermophilus: x * 42239, deduced from nucleotide sequence [Heydari 2004]
Molecular weight in Geobacillus stearothermophilus: 42239 Da (x * 42239, deduced from nucleotide sequence) [Heydari 2004]
pH optimum in Geobacillus stearothermophilus: 10 (native LysDH) [Heydari 2004]; 9 [Tseliou 2019]
pH range in Geobacillus stearothermophilus: 7-10.8 (approx. 35% of maximal activity at pH 7.0, approx. 50% of maximal activity at pH 10.5) [Heydari 2004]
Temperature optimum in Geobacillus stearothermophilus: 70 °C [Heydari 2004]; 50 °C [Tseliou 2019]
pH stability in Geobacillus stearothermophilus: 6-9 (no loss of activity after 30 min at 50°C) [Heydari 2004]
Thermal stability in Geobacillus stearothermophilus: 60 °C (no loss of activity after 10 min at pH 7.2) [Heydari 2004]; 65 °C (approx. 25% loss of activity after 10 min at pH 7.2 in the absence of 5 mM lysine, no loss of activity in the presence of 5 mM lysine) [Heydari 2004]; 70 °C (approx. 55% loss of activity after 10 min at pH 7.2) [Heydari 2004]; 80 °C (complete loss of activity after 10 min at pH 7.2) [Heydari 2004]; 50 °C (stable for everal days) [Tseliou 2019]; 69 °C (melting temperature) [Tseliou 2019]
Storage in Geobacillus stearothermophilus: 4°C, more than 3 months, no loss of activity [Heydari 2004]
Crystal structure in Geobacillus stearothermophilus: molecular modeling of structure containing its natural substrate. Residues H181, Y238 and T240 appear to stabilize the alpha NH3+ group, whereas R242 appears to interact with the COO- of the substrate. Residues V172, F173 and V130 create a hindered hydrophobic environment [Tseliou 2019]
Cloning in Geobacillus stearothermophilus: expression in Escherichia coli [Heydari 2004]
Purification in Geobacillus stearothermophilus: native LysDH, SuperQ-Toyopearl, Red-Sepharose, Gigapite, Cellulofine, recombinant LysDH, Red-Sepharose [Heydari 2004]
Natural substrates and products in Agrobacterium tumefaciens: L-lysine + NAD+ + H2O -> alpha-aminoadipate delta-semialdehyde + NH3 + NADH (product: product is spontaneosly converted into delta1-piperideine-6-carboxylate) [Misono 1982, Misono 1983, Misono 1989, Hashimoto 1989b, Hashimoto 1990, Misono 1990]; L-lysine + NAD+ + H2O -> alpha-aminoadipate delta-semialdehyde + NH3 + NADH (function in lysine catabolism; product: product is spontaneosly converted into delta1-piperideine-6-carboxylate) [Misono 1985]; L-lysine + NAD+ + H2O => alpha-aminoadipate delta-semialdehyde + NH3 + NADH (function in lysine catabolism; product: product is spontaneosly converted into delta1-piperideine-6-carboxylate) [Hashimoto 1989a]
Substrates and products in Agrobacterium tumefaciens: L-lysine + NAD+ + H2O -> alpha-aminoadipate delta-semialdehyde + NH3 + NADH (no activity with D-lysine; product: product is spontaneosly converted into delta1-piperideine-6-carboxylate) [Misono 1985]; S-(beta-aminoethyl)-L-cysteine + NAD+ -> ? (3% of the activity with L-lysine) [Misono 1985, Misono 1989, Hashimoto 1989b]; L-lysine + NAD+ + H2O => alpha-aminoadipate delta-semialdehyde + NH3 + NADH (reaction A-stereospecific; product: product is spontaneosly converted into delta1-piperideine-6-carboxylate) [Hashimoto 1989a]; L-lysine + 3-acetylpyridine-NAD+ + H2O -> alpha-aminoadipate delta-semialdehyde + NH3 + 3-acetylpyridine-NADH [Misono 1989]; L-lysine + deamino-NAD+ + H2O -> alpha-aminoadipate delta-semialdehyde + NH3 + deamino-NADH [Misono 1989]; L-lysine + NAD+ + H2O -> alpha-aminoadipate delta-semialdehyde + NH3 + NADH (reaction A-stereospecific; product: product is spontaneosly converted into delta1-piperideine-6-carboxylate) [Misono 1990]
Cofactors in Agrobacterium tumefaciens: NAD+ [Misono 1982, Misono 1983, Hashimoto 1989a, Misono 1989, Hashimoto 1989b, Hashimoto 1990, Misono 1990]; NAD+ (can not be replaced by NADP+) [Misono 1985]; 3-acetylpyridine-NAD+ (16% of activity compared with NAD+) [Misono 1989]; deamino-NAD+ (42% of activity compared with NAD+) [Misono 1989]
Activators (+) in Agrobacterium tumefaciens: L-lysine (increased activity after 10 min preincubation) [Misono 1989]; 6-aminocaproate [Hashimoto 1989b]; D,L-Homolysine [Hashimoto 1989b]; activiated by many amino acids [Hashimoto 1989b]
Inhibitors (-) in Agrobacterium tumefaciens: DTNB (almost complete inhibition in presence of NAD+, 40% inhibition in presence of L-lysine) [Misono 1989]; HgCl2 (complete inhibition at 0.001 mM after 10 min incubation) [Misono 1989]; N-ethylmaleimide (complete inhibition at 1 mM after 10 min incubation) [Misono 1989]; p-chloromercuribenzoate (complete inhibition at 0.01 mM after 10 min incubation, reversible with 2-mercaptoethanol or dithiothreitol) [Misono 1989]
KM in Agrobacterium tumefaciens: 0.059 mM for NAD+ [Misono 1985, Misono 1989]; 1.5 mM for L-lysine [Misono 1985]; 1.85 mM for deamino-NAD+ [Misono 1989]; 3.13 mM for 3-acetylpyridine-NAD+ [Misono 1989]
Specific activity in Agrobacterium tumefaciens: 4.54 µmol/min/mg (purified enzyme) [Misono 1985]; 7.5 µmol/min/mg (preincubation in absence of L-lysine) [Misono 1989]; 15.7 µmol/min/mg (preincubation in presence of L-lysine) [Misono 1989]
Subunits in Agrobacterium tumefaciens: dimer (2 * 39000, gel filtration, SDS-PAGE) [Misono 1985]; dimer (after preincubation with NAD+ without L-lysine) [Misono 1989, Hashimoto 1989b]; tetramer (gel filtration and centrifugation in presence of L-lysine) [Misono 1989, Hashimoto 1989b]
Molecular weight in Agrobacterium tumefaciens: 39000 Da (SDS-PAGE) [Misono 1985]; 70000 Da (gel filtration) [Misono 1985]; 160000 Da (ultracentrifugation in presence of L-lysine) [Misono 1989]; 165000 Da (gel filtration in presence of L-lysine) [Misono 1989]
pH optimum in Agrobacterium tumefaciens: 9.7 [Misono 1982, Misono 1985, Misono 1989]
pH stability in Agrobacterium tumefaciens: 5-7.5 (most stable) [Hashimoto 1989b]
Thermal stability in Agrobacterium tumefaciens: 40 °C (stable for 10 min in absence of L-lysine, unstable above 40°C) [Misono 1989]; 50 °C (stable for 10 min in presence of L-lysine, unstable above 50°C) [Misono 1989]
Stability in Agrobacterium tumefaciens: most stable after preincubation at 40°C, pH 5.5-7 for 10 min [Misono 1985]; L-lysine stabilizes [Misono 1989]
Application in Agrobacterium tumefaciens: analysis (highly specific determination of L-lysine concentration in serum) [Hashimoto 1990]
Substrates and products in Achromobacter denitrificans: L-lysine + 3-acetylpyridine-NAD+ + H2O -> alpha-aminoadipate delta-semialdehyde + NH3 + 3-acetylpyridine-NADH [Ruldeekulthamrong 2008]; L-lysine + deamino-NAD+ + H2O -> alpha-aminoadipate delta-semialdehyde + NH3 + deamino-NADH [Ruldeekulthamrong 2008]; L-lysine + NAD+ + H2O -> alpha-aminoadipate delta-semialdehyde + NH3 + NADH [Ruldeekulthamrong 2008]; L-lysine + nicotinamide guanine dinucleotide + H2O -> alpha-aminoadipate delta-semialdehyde + NH3 + nicotinamide guanine dinucleotide [Ruldeekulthamrong 2008]
Cofactors in Achromobacter denitrificans: 3-acetylpyridine-NAD+ [Ruldeekulthamrong 2008]; deamino-NAD+ [Ruldeekulthamrong 2008]; NAD+ (no activity with NADP+) [Ruldeekulthamrong 2008]; nicotinamide guanine dinucleotide [Ruldeekulthamrong 2008]
Inhibitors (-) in Achromobacter denitrificans: 6-amino-n-caproate (inhibition 20% by 10 mM 6-amino-n-caproate) [Ruldeekulthamrong 2008]; HgCl2 [Ruldeekulthamrong 2008]; L-leucine (inhibition 50% by 10 mM L-leucine) [Ruldeekulthamrong 2008]; L-lysine [Ruldeekulthamrong 2008]; L-norleucine (inhibition 20% by 10 mM L-norleucine) [Ruldeekulthamrong 2008]; L-ornithine (inhibition 10% by 10 mM L-ornithine) [Ruldeekulthamrong 2008]; N-ethylmaleimide [Ruldeekulthamrong 2008]; p-chloromercuribenzoate [Ruldeekulthamrong 2008]
Ki in Achromobacter denitrificans: 3.2 mM for L-lysine [Ruldeekulthamrong 2008]
KM in Achromobacter denitrificans: 0.09 mM for NAD+ [Ruldeekulthamrong 2008]; 0.11 mM for deamino-NAD+ [Ruldeekulthamrong 2008]; 0.37 mM for nicotinamide guanine dinucleotide [Ruldeekulthamrong 2008]; 1.32 mM for 3-acetylpyridine-NAD+ [Ruldeekulthamrong 2008]; 5 mM for L-lysine [Ruldeekulthamrong 2008]
Subunits in Achromobacter denitrificans: hexamer (6 * 40000 Da, gel filtration, enzyme elutes as a hexamer when a high concentration of L-lysine (10 mM) is supplemented to both the enzyme and the elution buffer) [Ruldeekulthamrong 2008]; homodimer (2 * 40000 Da, gel filtration) [Ruldeekulthamrong 2008]
Molecular weight in Achromobacter denitrificans: 39360 Da (predicted from cDNA) [Ruldeekulthamrong 2008]; 40000 Da (SDS-PAGE) [Ruldeekulthamrong 2008]; 80000 Da (gel filtration, homodimer) [Ruldeekulthamrong 2008]
pH optimum in Achromobacter denitrificans: 9.7 (optimal pH) [Ruldeekulthamrong 2008]; 10 (assay at) [Ruldeekulthamrong 2008]
Temperature optimum in Achromobacter denitrificans: 50 °C [Ruldeekulthamrong 2008]
pH stability in Achromobacter denitrificans: 5.5-7 [Ruldeekulthamrong 2008]
Thermal stability in Achromobacter denitrificans: 30 °C (at 30°C enzyme activity is kept for 3 days and 70% of the activity remains after 7 days) [Ruldeekulthamrong 2008]; 50 °C (enzyme is stable up to 50°C when heated for 10 min in KP buffer (pH 7.4)) [Ruldeekulthamrong 2008]
Storage in Achromobacter denitrificans: 4°C, full activity is maintained for 2 months [Ruldeekulthamrong 2008]
Crystal structure in Achromobacter denitrificans: using the hanging drop method [Ruldeekulthamrong 2008]
Cloning in Achromobacter denitrificans: cloned and overexpressed in Escherichia coli [Ruldeekulthamrong 2008]
Purification in Achromobacter denitrificans: enzyme is purified approximately 100fold to homogeneity with a 15% yield [Ruldeekulthamrong 2008]
Natural substrates and products in Ruegeria pomeroyi: L-lysine + NAD+ + H2O -> (S)-2-amino-6-oxohexanoate + NADH + H+ + NH3 [Perez-Garcia 2016, Perez-Garcia 2017]
Cofactors in Ruegeria pomeroyi: NAD+ [Perez-Garcia 2016, Perez-Garcia 2017]
Cloning in Ruegeria pomeroyi: expressed in Corynebacterium glutamicum [Perez-Garcia 2016]
Natural substrates and products in Alcaligenes faecalis / Corynebacterium pseudodiphtheriticum / Pseudomonas fragi / Sinomonas atrocyanea: L-lysine + NAD+ + H2O -> alpha-aminoadipate delta-semialdehyde + NH3 + NADH (product: product is spontaneosly converted into delta1-piperideine-6-carboxylate) [Misono 1983]
Cofactors in Alcaligenes faecalis / Corynebacterium pseudodiphtheriticum / Pseudomonas fragi / Sinomonas atrocyanea: NAD+ [Misono 1983]
Natural substrates and products in Corynebacterium ammoniagenes: L-lysine + NAD+ + H2O -> alpha-aminoadipate delta-semialdehyde + NH3 + NADH (product: product is spontaneosly converted into delta1-piperideine-6-carboxylate) [Misono 1983]
Cofactors in Corynebacterium ammoniagenes: NAD+ [Misono 1983]
Natural substrates and products in Hafnia alvei: L-lysine + NAD+ + H2O -> alpha-aminoadipate delta-semialdehyde + NH3 + NADH (product: product is spontaneosly converted into delta1-piperideine-6-carboxylate) [Misono 1983]
Cofactors in Hafnia alvei: NAD+ [Misono 1983]
Natural substrates and products in Klebsiella pneumoniae: L-lysine + NAD+ + H2O -> alpha-aminoadipate delta-semialdehyde + NH3 + NADH (product: product is spontaneosly converted into delta1-piperideine-6-carboxylate) [Misono 1983]
Cofactors in Klebsiella pneumoniae: NAD+ [Misono 1983]
Natural substrates and products in Lysinibacillus sphaericus / Morganella morganii: L-lysine + NAD+ + H2O -> alpha-aminoadipate delta-semialdehyde + NH3 + NADH (product: product is spontaneosly converted into delta1-piperideine-6-carboxylate) [Misono 1983]
Cofactors in Lysinibacillus sphaericus / Morganella morganii: NAD+ [Misono 1983]
Natural substrates and products in Micrococcus sp.: L-lysine + NAD+ + H2O -> alpha-aminoadipate delta-semialdehyde + NH3 + NADH (product: product is spontaneosly converted into delta1-piperideine-6-carboxylate) [Misono 1983]
Cofactors in Micrococcus sp.: NAD+ [Misono 1983]

Natural substrates and products in Corynebacterium ammoniagenes IFO 12071 / Pseudomonas fragi IFO 3458 / Lysinibacillus sphaericus IFO 3525 / Sinomonas atrocyanea IFO 12670 / Alcaligenes faecalis IFO 3160 / Corynebacterium pseudodiphtheriticum ICR 2210 / Morganella morganii IFO 3848: L-lysine + NAD+ + H2O -> alpha-aminoadipate delta-semialdehyde + NH3 + NADH (product: product is spontaneosly converted into delta1-piperideine-6-carboxylate) [Misono 1983]

Enzyme: EC 1.4.1.18: lysine 6-dehydrogenase.
Class: Oxidoreductases > Acting on the CH-NH2 group of donors > With NAD+ or NADP+ as acceptor
Synonyms: L-lysine 6-dehydrogenase, L-lysine 6-dehydrogenase (deaminating), L-lysine epsilon-dehydrogenase, Lys 6-DH, LysDH, lysine 6-dehydrogenase
KEGG pathways: Biosynthesis of secondary metabolites; Lysine degradation; Tropane, piperidine and pyridine alkaloid biosynthesis
MetaCyc pathways: L-lysine degradation IX; L-lysine degradation VI; L-lysine degradation VIII
Protein in Geobacillus stearothermophilus: lysDH (Q9AJC6) [Heydari 2004, Tseliou 2019]
Names used in Geobacillus stearothermophilus: LysDH [Heydari 2004]
Protein in Agrobacterium tumefaciens: studied in [Misono 1982, Misono 1985, Hashimoto 1989a, Misono 1989, Hashimoto 1989b, Hashimoto 1990, Misono 1990]; activity depends on growth conditions [Misono 1983]
Protein in Achromobacter denitrificans: Q3S559 [Ruldeekulthamrong 2008]
Names used in Achromobacter denitrificans: Lys 6-DH [Ruldeekulthamrong 2008]; lysine 6-dehydrogenase [Ruldeekulthamrong 2008]
Protein in Ruegeria pomeroyi: studied in [Perez-Garcia 2016]; lysdh (Q5LX24) [Perez-Garcia 2017]
Names used in Ruegeria pomeroyi: L-lysine 6-dehydrogenase (deaminating) [Perez-Garcia 2016, Perez-Garcia 2017]; LysDH [Perez-Garcia 2016, Perez-Garcia 2017]
Protein in Alcaligenes faecalis / Corynebacterium pseudodiphtheriticum / Pseudomonas fragi / Sinomonas atrocyanea: traces of activity [Misono 1983]
Protein in Corynebacterium ammoniagenes: low activity [Misono 1983]
Protein in Hafnia alvei: Bacterium cadaveris, traces of activity [Misono 1983]
Protein in Klebsiella pneumoniae: Aerobacter aerogenes ICR 0220 and IFO 12059, traces of activity with strain IFO 3319 [Misono 1983]
Protein in Lysinibacillus sphaericus / Morganella morganii: studied in [Misono 1983]
Protein in Micrococcus sp.: traces of activity in Micrococcus roseus and Micrococcus flavus [Misono 1983]
Protein in no activity in Bos taurus: liver [Misono 1983]
Protein in no activity in yeast: more than 20 different yeast tested for activity [Misono 1983]

References:
[Misono 1982] Misono, H.; Nagasaki, S. Occurrence of L-lysine epsilon-dehydrogenase in Agrobacterium tumefaciens (1982), J. Bacteriol., 150, 398-401.
[Misono 1983] Misono, H.; Nagasaki, S. Distribution and physiological function of L-lysine epsilon-dehydrogenase (1983), Agric. Biol. Chem., 47, 631-633.
[Misono 1985] Misono, H.; Uehigashi, H.; Morimoto, E.; Nagasaki, S. Purification and properties of L-lysine epsilon-deydrogenase from Agrobacterium tumefaciens (1985), Agric. Biol. Chem., 49, 2253-2255.
[Hashimoto 1989a] Hashimoto, H.; Misono, H.; Nagata, S.; Nagasaki, S. Stereospecificity of hydrogen transfer of the coenzyme catalyzed by L-lysine epsilon-dehydrogenase (1989), Agric. Biol. Chem., 53, 1175-1176.
[Misono 1989] Misono, H.; Hashimoto, H.; Uehigashi, H.; Nagata, S.; Nagasaki, S. Properties of L-lysine epsilon-dehydrogenase from Agrobacterium tumefaciens (1989), J. Biochem., 105, 1002-1008.
[Hashimoto 1989b] Hashimoto, H.; Misono, H.; Nagata, S.; Nagasaki, S. Activation of L-lysine epsilon-dehydrogenase from Agrobacterium tumefaciens by several amino acids and monocarboxylates (1989), J. Biochem., 106, 76-80.
[Hashimoto 1990] Hashimoto, H.; Misono, H.; Nagata, S.; Nagasaki, S. Selective determination of L-lysine with L-lysine epsilon dehydrogenase (1990), Agric. Biol. Chem., 54, 291-294.
[Misono 1990] Misono, H.; Yoshimura, T.; Nagasaki, S.; Soda, K. Stereospecific abstraction of epsilon-pro-R-hydrogen of L-lysine by L-lysine epsilon-dehydrogenase from Agrobacterium tumefaciens (1990), J. Biochem., 107, 169-172.
[Heydari 2004] Heydari, M.; Ohshima, T.; Nunoura-Kominato, N.; Sakuraba, H. Highly stable L-lysine 6-dehydrogenase from the thermophile Geobacillus stearothermophilus isolated from a Japanese hot spring: characterization, gene cloning and sequencing, and expression (2004), Appl. Environ. Microbiol., 70, 937-942.
[Ruldeekulthamrong 2008] Ruldeekulthamrong, P.; Maeda, S.; Kato, S.; Shinji, N.; Sittipraneed, S.; Packdibamrung, K.; Misono, H. Molecular characterization of lysine 6-dehydrogenase from Achromobacter denitrificans (2008), BMB Rep., 41, 790-795.
[Perez-Garcia 2016] Perez-Garcia, F.; Peters-Wendisch, P.; Wendisch, V.F. Engineering Corynebacterium glutamicum for fast production of L-lysine and L-pipecolic acid (2016), Appl. Microbiol. Biotechnol., 100, 8075-8090 .
[Perez-Garcia 2017] Perez-Garcia, F.; Max Risse, J.; Friehs, K.; Wendisch, V.F. Fermentative production of L-pipecolic acid from glucose and alternative carbon sources (2017), Biotechnol. J., 12, 7-7 .
[Tseliou 2019] Tseliou, V.; Knaus, T.; Masman, M.F.; Corrado, M.L.; Mutti, F.G. Generation of amine dehydrogenases with increased catalytic performance and substrate scope from epsilon-deaminating L-Lysine dehydrogenase (2019), Nat. Commun., 10, 3717 .